MNXR145006: Gamma glutamyl putrescine oxidase

Reaction: 4-(gamma-L-glutamylamino)butanal + NH4(+) + H2O2 = gamma-L-glutamylputrescine + O2 + H2O
Mass and charge balanced.
EC numbers: 1.4.3.-; 1.4.3.M3

The same reaction in each source database:
- BiGG GGPTRCO (Gamma glutamyl putrescine oxidase): Gamma-glutamyl-gamma-butyraldehyde + Hydrogen peroxide + Ammonium = Gamma-glutamyl-putrescine + H2O H2O + O2 O2
- KEGG R07415: gamma-L-Glutamylputrescine + H2O + Oxygen <=> gamma-Glutamyl-gamma-aminobutyraldehyde + Ammonia + Hydrogen peroxide
- MetaCyc RXN0-3921: gamma-glutamyl-L-putrescine + H2O + dioxygen => 4-(gamma-L-glutamylamino)butanal + hydrogen peroxide + ammonium
- Rhea 28414: gamma-L-glutamylputrescine + O2 + H2O = 4-(gamma-L-glutamylamino)butanal + H2O2 + NH4(+)
- ModelSEED rxn05124 (R07415): H2O + O2 + gamma-L-Glutamylputrescine = NH3 + H2O2 + gamma-glutamyl-gamma-butyraldehyde
- ModelSEED rxn08603 (RXN0-3921.c; gamma glutamyl putrescine oxidase; gammaglutamyl putrescine oxidase): H2O + O2 + gamma-glutamyl-putrescine = NH3 + H2O2 + gamma-glutamyl-gamma-butyraldehyde
- ModelSEED rxn42775: H2O + O2 + gamma-L-Glutamylputrescine = H2O2 + gamma-glutamyl-gamma-butyraldehyde + NH4+
